Category: GCN2
Organism: Homo sapiens
Source: UniProt family, subfamily

Members (4):
- EIF2AK1, EIF2AK2, EIF2AK3, EIF2AK4